MNXR178161: Decapase

Reaction: N(7)-methyl-GMP + a generic polynucleotide substrate = 7-METHYLGUANOSINE-ETCETERA-POLYNUCLEOTID + H2O
Not balanced or not checked.
EC numbers: 3.6.1.30 (Transferred entry: 3.6.1.59 and 3.6.1.62)

The same reaction in each source database:
- ModelSEED rxn27975 (Decapase; M(7)G(5')pppN diphosphatase; M7G5PPPN-PYROPHOSPHATASE-RXN.c; m7G(5')pppN diphosphatase): H2O + 7-METHYLGUANOSINE-ETCETERA-POLYNUCLEOTID = 7-Methylguanosine 5'-phosphate + Polynucleotide-Holder
